Weill-Marchesani Syndrome, Autosomal Recessive
Organism: Homo sapiens
Source: DisGeNet, disease

Members (3):
- ADAMTS10, FBN1, LTBP2